N-substituted Glycines
Mus musculus, Comparative Toxicogenomics Database, MeSH D034442

Interactions in context:
- N-substituted Glycines analog binds to and results in decreased activity of ABCB1A protein (PMID 15644429)
